A biochemical reaction

[Equation]
ATP + Adenylyl selenate <=> ADP + 3'-Phosphoadenylyl selenate

[Compounds]
* ATP (C00002, C10H16N5O13P3)
* ADP (C00008, C10H15N5O10P2)
* Adenylyl selenate (C05686, C10H14N5O10PSe)
* 3'-Phosphoadenylyl selenate (C05696, C10H15N5O13P2Se)

[Substrate-product pairs]
* ATP / ADP (RC00002)
* Adenylyl selenate / 3'-Phosphoadenylyl selenate (RC00078)

The reaction described above: ATP:adenylylsulfate 3'-phosphotransferase
KEGG reaction R04928

[Enzymes]
* adenylyl-sulfate kinase (EC 2.7.1.25)

[Orthologs]
* adenylylsulfate kinase (cysC, K00860): budding yeast MET14; Arabidopsis APK, APK3, AKN2, APK4; E. coli cysC
* bifunctional enzyme CysN/CysC (cysNC, K00955)
* 3'-phosphoadenosine 5'-phosphosulfate synthase (PAPSS, K13811): human PAPSS2, PAPSS1; Arabidopsis APS2, APS1, APS3, APS4
